Defective SLC22A5 causes systemic primary carnitine deficiency (CDSP)

Organism: Homo sapiens
Source: Reactome R-HSA-5619053

Parent pathway: SLC transporter disorders

The human SLC22A5,15 and 16 genes encode for sodium-dependent, high affinity carnitine cotransporters which maintain systemic and tissue concentrations of carnitine. Carnitine is essential for beta-oxidation of long-chain fatty acids to produce ATP. SLC22A5 encodes the organic cation/carnitine transporter 2 (OCTN2). SLC22A5 is strongly expressed in the kidney, skeletal muscle, heart and placenta. Defects in SLC22A5 are the cause of systemic primary carnitine deficiency (CDSP; MIM:212140), an autosomal recessive disorder of fatty-acid oxidation caused by defective carnitine transport resulting in cardiac, skeletal, or metabolic symptoms. If diagnosed early, all clinical symptoms can be completely reversed with a carnitine supplement. However, if left untreated, patients will develop lethal heart failure (Shibbani et al. 2014, Tamai 2013).
Evidence (PubMed): 23379544, 22952014

Steps:

(1) Defective SLC22A5 does not cotransport CAR, Na+ from extracellular region to cytosol
SLC22A5 encodes the organic cation/carnitine transporter 2 (OCTN2). It is a sodium-dependent, high affinity carnitine cotransporter which maintain systemic and tissue concentrations of carnitine. Carnitine is essential for beta-oxidation of long-chain fatty acids to produce ATP. SLC22A5 is strongly expressed in the kidney, skeletal muscle, heart and placenta. Defects in SLC22A5 are the cause of systemic primary carnitine deficiency (CDSP; MIM:212140), an autosomal recessive disorder of fatty-acid oxidation caused by defective carnitine transport resulting in cardiac, skeletal, or metabolic symptoms. If diagnosed early, all clinical symptoms can be completely reversed with a carnitine supplement. However, if left untreated, patients will develop lethal heart failure. Mutations that can cause CDSP include W132*, P478L, R169Q, R169W, R254* and G15W (Nezu et al. 1999, Tang et al. 1999, Burwinkel et al. 1999, Wang et al. 2000, Tang et al. 2002, El-Hattab et al. 2010).
Failed reaction: it does not take place, and no products form. Normal inputs: Na+ + CAR
Compartment: extracellular region
Defective catalyst: SLC22A5 mutants [plasma membrane], lacking its normal carnitine transmembrane transporter activity
Where:
  CAR = (R)-carnitine
  SLC22A5 mutants = any of SLC22A5 G15W, SLC22A5 P478L, SLC22A5 R169Q, SLC22A5 R169W, SLC22A5 R254*, SLC22A5 W132*
Evidence (PubMed): 20027113, 10425211, 9916797, 11058897, 12204000, 10072434

Members (1): SLC22A5